Organism: Bos taurus

Pathways
De Novo Triacylglycerol Biosynthesis TG(22:2(13Z,16Z)/22:6(4Z,7Z,10Z,13Z,16Z,19Z)/24:1(15Z)) (SMP0077091); De Novo Triacylglycerol Biosynthesis TG(22:2(13Z,16Z)/24:0/24:0) (SMP0077092); De Novo Triacylglycerol Biosynthesis TG(22:2(13Z,16Z)/24:0/24:1(15Z)) (SMP0077093); De Novo Triacylglycerol Biosynthesis TG(22:2(13Z,16Z)/24:1(15Z)/24:1(15Z)) (SMP0077094); De Novo Triacylglycerol Biosynthesis TG(22:4(7Z,10Z,13Z,16Z)/22:4(7Z,10Z,13Z,16Z)/22:4(7Z,10Z,13Z,16Z)) (SMP0077095); De Novo Triacylglycerol Biosynthesis TG(22:4(7Z,10Z,13Z,16Z)/22:4(7Z,10Z,13Z,16Z)/22:5(4Z,7Z,10Z,13Z,16Z)) (SMP0077096); De Novo Triacylglycerol Biosynthesis TG(22:4(7Z,10Z,13Z,16Z)/22:4(7Z,10Z,13Z,16Z)/22:5(7Z,10Z,13Z,16Z,19Z)) (SMP0077097); De Novo Triacylglycerol Biosynthesis TG(22:4(7Z,10Z,13Z,16Z)/22:4(7Z,10Z,13Z,16Z)/22:6(4Z,7Z,10Z,13Z,16Z,19Z)) (SMP0077098); De Novo Triacylglycerol Biosynthesis TG(22:4(7Z,10Z,13Z,16Z)/22:4(7Z,10Z,13Z,16Z)/24:0) (SMP0077099); De Novo Triacylglycerol Biosynthesis TG(22:4(7Z,10Z,13Z,16Z)/22:4(7Z,10Z,13Z,16Z)/24:1(15Z)) (SMP0077100); De Novo Triacylglycerol Biosynthesis TG(22:4(7Z,10Z,13Z,16Z)/22:5(4Z,7Z,10Z,13Z,16Z)/22:5(4Z,7Z,10Z,13Z,16Z)) (SMP0077101); De Novo Triacylglycerol Biosynthesis TG(22:4(7Z,10Z,13Z,16Z)/22:5(4Z,7Z,10Z,13Z,16Z)/22:5(7Z,10Z,13Z,16Z,19Z)) (SMP0077102); De Novo Triacylglycerol Biosynthesis TG(22:4(7Z,10Z,13Z,16Z)/22:5(4Z,7Z,10Z,13Z,16Z)/22:6(4Z,7Z,10Z,13Z,16Z,19Z)) (SMP0077103); De Novo Triacylglycerol Biosynthesis TG(22:4(7Z,10Z,13Z,16Z)/22:5(4Z,7Z,10Z,13Z,16Z)/24:0) (SMP0077104); De Novo Triacylglycerol Biosynthesis TG(22:4(7Z,10Z,13Z,16Z)/22:5(4Z,7Z,10Z,13Z,16Z)/24:1(15Z)) (SMP0077105); De Novo Triacylglycerol Biosynthesis TG(22:4(7Z,10Z,13Z,16Z)/22:5(7Z,10Z,13Z,16Z,19Z)/22:5(7Z,10Z,13Z,16Z,19Z)) (SMP0077106); De Novo Triacylglycerol Biosynthesis TG(22:4(7Z,10Z,13Z,16Z)/22:5(7Z,10Z,13Z,16Z,19Z)/22:6(4Z,7Z,10Z,13Z,16Z,19Z)) (SMP0077107); De Novo Triacylglycerol Biosynthesis TG(22:4(7Z,10Z,13Z,16Z)/22:5(7Z,10Z,13Z,16Z,19Z)/24:0) (SMP0077108); De Novo Triacylglycerol Biosynthesis TG(22:4(7Z,10Z,13Z,16Z)/22:5(7Z,10Z,13Z,16Z,19Z)/24:1(15Z)) (SMP0077109); De Novo Triacylglycerol Biosynthesis TG(22:4(7Z,10Z,13Z,16Z)/22:6(4Z,7Z,10Z,13Z,16Z,19Z)/22:6(4Z,7Z,10Z,13Z,16Z,19Z)) (SMP0077110); De Novo Triacylglycerol Biosynthesis TG(22:4(7Z,10Z,13Z,16Z)/22:6(4Z,7Z,10Z,13Z,16Z,19Z)/24:0) (SMP0077111); De Novo Triacylglycerol Biosynthesis TG(22:4(7Z,10Z,13Z,16Z)/22:6(4Z,7Z,10Z,13Z,16Z,19Z)/24:1(15Z)) (SMP0077112); De Novo Triacylglycerol Biosynthesis TG(22:4(7Z,10Z,13Z,16Z)/24:0/24:0) (SMP0077113); De Novo Triacylglycerol Biosynthesis TG(22:4(7Z,10Z,13Z,16Z)/24:0/24:1(15Z)) (SMP0077114); De Novo Triacylglycerol Biosynthesis TG(22:4(7Z,10Z,13Z,16Z)/24:1(15Z)/24:1(15Z)) (SMP0077115); De Novo Triacylglycerol Biosynthesis TG(22:5(4Z,7Z,10Z,13Z,16Z)/22:5(4Z,7Z,10Z,13Z,16Z)/22:5(4Z,7Z,10Z,13Z,16Z)) (SMP0077116); De Novo Triacylglycerol Biosynthesis TG(22:5(4Z,7Z,10Z,13Z,16Z)/22:5(4Z,7Z,10Z,13Z,16Z)/22:5(7Z,10Z,13Z,16Z,19Z)) (SMP0077117); De Novo Triacylglycerol Biosynthesis TG(22:5(4Z,7Z,10Z,13Z,16Z)/22:5(4Z,7Z,10Z,13Z,16Z)/22:6(4Z,7Z,10Z,13Z,16Z,19Z)) (SMP0077118); De Novo Triacylglycerol Biosynthesis TG(22:5(4Z,7Z,10Z,13Z,16Z)/22:5(4Z,7Z,10Z,13Z,16Z)/24:0) (SMP0077119); De Novo Triacylglycerol Biosynthesis TG(22:5(4Z,7Z,10Z,13Z,16Z)/22:5(4Z,7Z,10Z,13Z,16Z)/24:1(15Z)) (SMP0077120); De Novo Triacylglycerol Biosynthesis TG(22:5(4Z,7Z,10Z,13Z,16Z)/22:5(7Z,10Z,13Z,16Z,19Z)/22:5(7Z,10Z,13Z,16Z,19Z)) (SMP0077121); De Novo Triacylglycerol Biosynthesis TG(22:5(4Z,7Z,10Z,13Z,16Z)/22:5(7Z,10Z,13Z,16Z,19Z)/22:6(4Z,7Z,10Z,13Z,16Z,19Z)) (SMP0077122); De Novo Triacylglycerol Biosynthesis TG(22:5(4Z,7Z,10Z,13Z,16Z)/22:5(7Z,10Z,13Z,16Z,19Z)/24:0) (SMP0077123); De Novo Triacylglycerol Biosynthesis TG(22:5(4Z,7Z,10Z,13Z,16Z)/22:5(7Z,10Z,13Z,16Z,19Z)/24:1(15Z)) (SMP0077124); De Novo Triacylglycerol Biosynthesis TG(22:5(4Z,7Z,10Z,13Z,16Z)/22:6(4Z,7Z,10Z,13Z,16Z,19Z)/22:6(4Z,7Z,10Z,13Z,16Z,19Z)) (SMP0077125); De Novo Triacylglycerol Biosynthesis TG(22:5(4Z,7Z,10Z,13Z,16Z)/22:6(4Z,7Z,10Z,13Z,16Z,19Z)/24:0) (SMP0077126); De Novo Triacylglycerol Biosynthesis TG(22:5(4Z,7Z,10Z,13Z,16Z)/22:6(4Z,7Z,10Z,13Z,16Z,19Z)/24:1(15Z)) (SMP0077127); De Novo Triacylglycerol Biosynthesis TG(22:5(4Z,7Z,10Z,13Z,16Z)/24:0/24:0) (SMP0077128); De Novo Triacylglycerol Biosynthesis TG(22:5(4Z,7Z,10Z,13Z,16Z)/24:0/24:1(15Z)) (SMP0077129); De Novo Triacylglycerol Biosynthesis TG(22:5(4Z,7Z,10Z,13Z,16Z)/24:1(15Z)/24:1(15Z)) (SMP0077130); De Novo Triacylglycerol Biosynthesis TG(22:5(7Z,10Z,13Z,16Z,19Z)/22:5(7Z,10Z,13Z,16Z,19Z)/22:5(7Z,10Z,13Z,16Z,19Z)) (SMP0077131); De Novo Triacylglycerol Biosynthesis TG(22:5(7Z,10Z,13Z,16Z,19Z)/22:5(7Z,10Z,13Z,16Z,19Z)/22:6(4Z,7Z,10Z,13Z,16Z,19Z)) (SMP0077132); De Novo Triacylglycerol Biosynthesis TG(22:5(7Z,10Z,13Z,16Z,19Z)/22:5(7Z,10Z,13Z,16Z,19Z)/24:0) (SMP0077133); De Novo Triacylglycerol Biosynthesis TG(22:5(7Z,10Z,13Z,16Z,19Z)/22:5(7Z,10Z,13Z,16Z,19Z)/24:1(15Z)) (SMP0077134); De Novo Triacylglycerol Biosynthesis TG(22:5(7Z,10Z,13Z,16Z,19Z)/22:6(4Z,7Z,10Z,13Z,16Z,19Z)/22:6(4Z,7Z,10Z,13Z,16Z,19Z)) (SMP0077135); De Novo Triacylglycerol Biosynthesis TG(22:5(7Z,10Z,13Z,16Z,19Z)/22:6(4Z,7Z,10Z,13Z,16Z,19Z)/24:0) (SMP0077136); De Novo Triacylglycerol Biosynthesis TG(22:5(7Z,10Z,13Z,16Z,19Z)/22:6(4Z,7Z,10Z,13Z,16Z,19Z)/24:1(15Z)) (SMP0077137); De Novo Triacylglycerol Biosynthesis TG(22:5(7Z,10Z,13Z,16Z,19Z)/24:0/24:0) (SMP0077138); De Novo Triacylglycerol Biosynthesis TG(22:5(7Z,10Z,13Z,16Z,19Z)/24:0/24:1(15Z)) (SMP0077139); De Novo Triacylglycerol Biosynthesis TG(22:5(7Z,10Z,13Z,16Z,19Z)/24:1(15Z)/24:1(15Z)) (SMP0077140); De Novo Triacylglycerol Biosynthesis TG(22:6(4Z,7Z,10Z,13Z,16Z,19Z)/22:6(4Z,7Z,10Z,13Z,16Z,19Z)/22:6(4Z,7Z,10Z,13Z,16Z,19Z)) (SMP0077141); De Novo Triacylglycerol Biosynthesis TG(22:6(4Z,7Z,10Z,13Z,16Z,19Z)/22:6(4Z,7Z,10Z,13Z,16Z,19Z)/24:0) (SMP0077142); De Novo Triacylglycerol Biosynthesis TG(22:6(4Z,7Z,10Z,13Z,16Z,19Z)/22:6(4Z,7Z,10Z,13Z,16Z,19Z)/24:1(15Z)) (SMP0077143); De Novo Triacylglycerol Biosynthesis TG(22:6(4Z,7Z,10Z,13Z,16Z,19Z)/24:0/24:0) (SMP0077144); De Novo Triacylglycerol Biosynthesis TG(22:6(4Z,7Z,10Z,13Z,16Z,19Z)/24:0/24:1(15Z)) (SMP0077145); De Novo Triacylglycerol Biosynthesis TG(22:6(4Z,7Z,10Z,13Z,16Z,19Z)/24:1(15Z)/24:1(15Z)) (SMP0077146); De Novo Triacylglycerol Biosynthesis TG(24:0/24:0/24:0) (SMP0077147); De Novo Triacylglycerol Biosynthesis TG(24:0/24:0/24:1(15Z)) (SMP0077148); De Novo Triacylglycerol Biosynthesis TG(24:0/24:1(15Z)/24:1(15Z)) (SMP0077149); De Novo Triacylglycerol Biosynthesis TG(24:1(15Z)/24:1(15Z)/24:1(15Z)) (SMP0077150); De Novo Triacylglycerol Biosynthesis TG(8:0/12:0/10:0) (SMP0108443); De Novo Triacylglycerol Biosynthesis TG(8:0/12:0/12:0) (SMP0108502); De Novo Triacylglycerol Biosynthesis TG(8:0/12:0/16:0) (SMP0108450); De Novo Triacylglycerol Biosynthesis TG(8:0/12:0/18:0) (SMP0108535); De Novo Triacylglycerol Biosynthesis TG(8:0/12:0/a-13:0) (SMP0110066); De Novo Triacylglycerol Biosynthesis TG(8:0/12:0/a-15:0) (SMP0110067); De Novo Triacylglycerol Biosynthesis TG(8:0/12:0/a-17:0) (SMP0110068); De Novo Triacylglycerol Biosynthesis TG(8:0/12:0/a-21:0) (SMP0110069); De Novo Triacylglycerol Biosynthesis TG(8:0/12:0/a-25:0) (SMP0110070); De Novo Triacylglycerol Biosynthesis TG(8:0/12:0/i-12:0) (SMP0110071); De Novo Triacylglycerol Biosynthesis TG(8:0/12:0/i-13:0) (SMP0110072); De Novo Triacylglycerol Biosynthesis TG(8:0/12:0/i-14:0) (SMP0110073); De Novo Triacylglycerol Biosynthesis TG(8:0/12:0/i-15:0) (SMP0110074); De Novo Triacylglycerol Biosynthesis TG(8:0/12:0/i-16:0) (SMP0110075); De Novo Triacylglycerol Biosynthesis TG(8:0/12:0/i-17:0) (SMP0110076); De Novo Triacylglycerol Biosynthesis TG(8:0/12:0/i-18:0) (SMP0110077); De Novo Triacylglycerol Biosynthesis TG(8:0/12:0/i-19:0) (SMP0110078); De Novo Triacylglycerol Biosynthesis TG(8:0/12:0/i-20:0) (SMP0110079); De Novo Triacylglycerol Biosynthesis TG(8:0/12:0/i-21:0) (SMP0110080); De Novo Triacylglycerol Biosynthesis TG(8:0/12:0/i-22:0) (SMP0110081); De Novo Triacylglycerol Biosynthesis TG(8:0/12:0/i-24:0) (SMP0110082); De Novo Triacylglycerol Biosynthesis TG(8:0/13:0/12:0) (SMP0108459); De Novo Triacylglycerol Biosynthesis TG(8:0/13:0/13:0) (SMP0108498); De Novo Triacylglycerol Biosynthesis TG(8:0/13:0/14:0) (SMP0108462); De Novo Triacylglycerol Biosynthesis TG(8:0/13:0/15:0) (SMP0108442); De Novo Triacylglycerol Biosynthesis TG(8:0/13:0/17:0) (SMP0108464); De Novo Triacylglycerol Biosynthesis TG(8:0/13:0/19:0) (SMP0108499); De Novo Triacylglycerol Biosynthesis TG(8:0/13:0/a-13:0) (SMP0110083); De Novo Triacylglycerol Biosynthesis TG(8:0/13:0/a-15:0) (SMP0110084); De Novo Triacylglycerol Biosynthesis TG(8:0/13:0/a-17:0) (SMP0110085); De Novo Triacylglycerol Biosynthesis TG(8:0/13:0/a-21:0) (SMP0110086); De Novo Triacylglycerol Biosynthesis TG(8:0/13:0/a-25:0) (SMP0110087); De Novo Triacylglycerol Biosynthesis TG(8:0/13:0/i-12:0) (SMP0110088); De Novo Triacylglycerol Biosynthesis TG(8:0/13:0/i-13:0) (SMP0110089); De Novo Triacylglycerol Biosynthesis TG(8:0/13:0/i-14:0) (SMP0110090); De Novo Triacylglycerol Biosynthesis TG(8:0/13:0/i-15:0) (SMP0110091); De Novo Triacylglycerol Biosynthesis TG(8:0/13:0/i-16:0) (SMP0110092); De Novo Triacylglycerol Biosynthesis TG(8:0/13:0/i-17:0) (SMP0110093); De Novo Triacylglycerol Biosynthesis TG(8:0/13:0/i-18:0) (SMP0110094); De Novo Triacylglycerol Biosynthesis TG(8:0/13:0/i-19:0) (SMP0110095); De Novo Triacylglycerol Biosynthesis TG(8:0/13:0/i-20:0) (SMP0110096); De Novo Triacylglycerol Biosynthesis TG(8:0/13:0/i-21:0) (SMP0110097); De Novo Triacylglycerol Biosynthesis TG(8:0/13:0/i-22:0) (SMP0110098); De Novo Triacylglycerol Biosynthesis TG(8:0/13:0/i-24:0) (SMP0110099); De Novo Triacylglycerol Biosynthesis TG(8:0/14:0/10:0) (SMP0108455); De Novo Triacylglycerol Biosynthesis TG(8:0/14:0/12:0) (SMP0108475); De Novo Triacylglycerol Biosynthesis TG(8:0/14:0/14:0) (SMP0108532); De Novo Triacylglycerol Biosynthesis TG(8:0/14:0/15:0) (SMP0108529); De Novo Triacylglycerol Biosynthesis TG(8:0/14:0/17:0) (SMP0108491); De Novo Triacylglycerol Biosynthesis TG(8:0/14:0/18:0) (SMP0108510); De Novo Triacylglycerol Biosynthesis TG(8:0/14:0/a-13:0) (SMP0110100); De Novo Triacylglycerol Biosynthesis TG(8:0/14:0/a-15:0) (SMP0110101); De Novo Triacylglycerol Biosynthesis TG(8:0/14:0/a-17:0) (SMP0110102); De Novo Triacylglycerol Biosynthesis TG(8:0/14:0/a-21:0) (SMP0110103); De Novo Triacylglycerol Biosynthesis TG(8:0/14:0/a-25:0) (SMP0110104); De Novo Triacylglycerol Biosynthesis TG(8:0/14:0/i-12:0) (SMP0110105); De Novo Triacylglycerol Biosynthesis TG(8:0/14:0/i-13:0) (SMP0110106); De Novo Triacylglycerol Biosynthesis TG(8:0/14:0/i-14:0) (SMP0110107); De Novo Triacylglycerol Biosynthesis TG(8:0/14:0/i-15:0) (SMP0110108); De Novo Triacylglycerol Biosynthesis TG(8:0/14:0/i-16:0) (SMP0110109); De Novo Triacylglycerol Biosynthesis TG(8:0/14:0/i-17:0) (SMP0110110); De Novo Triacylglycerol Biosynthesis TG(8:0/14:0/i-18:0) (SMP0110111); De Novo Triacylglycerol Biosynthesis TG(8:0/14:0/i-19:0) (SMP0110112); De Novo Triacylglycerol Biosynthesis TG(8:0/14:0/i-20:0) (SMP0110113); De Novo Triacylglycerol Biosynthesis TG(8:0/14:0/i-21:0) (SMP0110114); De Novo Triacylglycerol Biosynthesis TG(8:0/14:0/i-22:0) (SMP0110115); De Novo Triacylglycerol Biosynthesis TG(8:0/14:0/i-24:0) (SMP0110116); De Novo Triacylglycerol Biosynthesis TG(8:0/15:0/12:0) (SMP0108486); De Novo Triacylglycerol Biosynthesis TG(8:0/15:0/15:0) (SMP0108528); De Novo Triacylglycerol Biosynthesis TG(8:0/15:0/17:0) (SMP0108505); De Novo Triacylglycerol Biosynthesis TG(8:0/15:0/a-13:0) (SMP0110117); De Novo Triacylglycerol Biosynthesis TG(8:0/15:0/a-15:0) (SMP0110118); De Novo Triacylglycerol Biosynthesis TG(8:0/15:0/a-17:0) (SMP0110119); De Novo Triacylglycerol Biosynthesis TG(8:0/15:0/a-21:0) (SMP0110120); De Novo Triacylglycerol Biosynthesis TG(8:0/15:0/a-25:0) (SMP0110121); De Novo Triacylglycerol Biosynthesis TG(8:0/15:0/i-12:0) (SMP0110122); De Novo Triacylglycerol Biosynthesis TG(8:0/15:0/i-13:0) (SMP0110123); De Novo Triacylglycerol Biosynthesis TG(8:0/15:0/i-14:0) (SMP0110124); De Novo Triacylglycerol Biosynthesis TG(8:0/15:0/i-15:0) (SMP0110125); De Novo Triacylglycerol Biosynthesis TG(8:0/15:0/i-16:0) (SMP0110126); De Novo Triacylglycerol Biosynthesis TG(8:0/15:0/i-17:0) (SMP0110127); De Novo Triacylglycerol Biosynthesis TG(8:0/15:0/i-18:0) (SMP0110128); De Novo Triacylglycerol Biosynthesis TG(8:0/15:0/i-19:0) (SMP0110129); De Novo Triacylglycerol Biosynthesis TG(8:0/15:0/i-20:0) (SMP0110130); De Novo Triacylglycerol Biosynthesis TG(8:0/15:0/i-21:0) (SMP0110131); De Novo Triacylglycerol Biosynthesis TG(8:0/15:0/i-22:0) (SMP0110132); De Novo Triacylglycerol Biosynthesis TG(8:0/15:0/i-24:0) (SMP0110133); De Novo Triacylglycerol Biosynthesis TG(8:0/16:0/13:0) (SMP0108513); De Novo Triacylglycerol Biosynthesis TG(8:0/16:0/14:0) (SMP0108449); De Novo Triacylglycerol Biosynthesis TG(8:0/16:0/15:0) (SMP0108493); De Novo Triacylglycerol Biosynthesis TG(8:0/16:0/16:0) (SMP0108500); De Novo Triacylglycerol Biosynthesis TG(8:0/16:0/18:0) (SMP0108474); De Novo Triacylglycerol Biosynthesis TG(8:0/16:0/19:0) (SMP0108446); De Novo Triacylglycerol Biosynthesis TG(8:0/16:0/a-13:0) (SMP0110134); De Novo Triacylglycerol Biosynthesis TG(8:0/16:0/a-15:0) (SMP0110135); De Novo Triacylglycerol Biosynthesis TG(8:0/16:0/a-17:0) (SMP0110136); De Novo Triacylglycerol Biosynthesis TG(8:0/16:0/a-21:0) (SMP0110137); De Novo Triacylglycerol Biosynthesis TG(8:0/16:0/a-25:0) (SMP0110138); De Novo Triacylglycerol Biosynthesis TG(8:0/16:0/i-12:0) (SMP0110139); De Novo Triacylglycerol Biosynthesis TG(8:0/16:0/i-13:0) (SMP0110140); De Novo Triacylglycerol Biosynthesis TG(8:0/16:0/i-14:0) (SMP0110141); De Novo Triacylglycerol Biosynthesis TG(8:0/16:0/i-15:0) (SMP0110142); De Novo Triacylglycerol Biosynthesis TG(8:0/16:0/i-16:0) (SMP0110143); De Novo Triacylglycerol Biosynthesis TG(8:0/16:0/i-17:0) (SMP0110144); De Novo Triacylglycerol Biosynthesis TG(8:0/16:0/i-18:0) (SMP0110145); De Novo Triacylglycerol Biosynthesis TG(8:0/16:0/i-19:0) (SMP0110146); De Novo Triacylglycerol Biosynthesis TG(8:0/16:0/i-20:0) (SMP0110147); De Novo Triacylglycerol Biosynthesis TG(8:0/16:0/i-21:0) (SMP0110148); De Novo Triacylglycerol Biosynthesis TG(8:0/16:0/i-22:0) (SMP0110149); De Novo Triacylglycerol Biosynthesis TG(8:0/16:0/i-24:0) (SMP0110150); De Novo Triacylglycerol Biosynthesis TG(8:0/17:0/12:0) (SMP0108516); De Novo Triacylglycerol Biosynthesis TG(8:0/17:0/16:0) (SMP0108530); De Novo Triacylglycerol Biosynthesis TG(8:0/17:0/17:0) (SMP0108509); De Novo Triacylglycerol Biosynthesis TG(8:0/17:0/a-13:0) (SMP0110151); De Novo Triacylglycerol Biosynthesis TG(8:0/17:0/a-15:0) (SMP0110152); De Novo Triacylglycerol Biosynthesis TG(8:0/17:0/a-17:0) (SMP0110153); De Novo Triacylglycerol Biosynthesis TG(8:0/17:0/a-21:0) (SMP0110154); De Novo Triacylglycerol Biosynthesis TG(8:0/17:0/a-25:0) (SMP0110155); De Novo Triacylglycerol Biosynthesis TG(8:0/17:0/i-12:0) (SMP0110156); De Novo Triacylglycerol Biosynthesis TG(8:0/17:0/i-13:0) (SMP0110157); De Novo Triacylglycerol Biosynthesis TG(8:0/17:0/i-14:0) (SMP0110158); De Novo Triacylglycerol Biosynthesis TG(8:0/17:0/i-15:0) (SMP0110159); De Novo Triacylglycerol Biosynthesis TG(8:0/17:0/i-16:0) (SMP0110160); De Novo Triacylglycerol Biosynthesis TG(8:0/17:0/i-17:0) (SMP0110161); De Novo Triacylglycerol Biosynthesis TG(8:0/17:0/i-18:0) (SMP0110162); De Novo Triacylglycerol Biosynthesis TG(8:0/17:0/i-19:0) (SMP0110163); De Novo Triacylglycerol Biosynthesis TG(8:0/17:0/i-20:0) (SMP0110164); De Novo Triacylglycerol Biosynthesis TG(8:0/17:0/i-21:0) (SMP0110165); De Novo Triacylglycerol Biosynthesis TG(8:0/17:0/i-22:0) (SMP0110166); De Novo Triacylglycerol Biosynthesis TG(8:0/17:0/i-24:0) (SMP0110167); De Novo Triacylglycerol Biosynthesis TG(8:0/18:0/13:0) (SMP0108524); De Novo Triacylglycerol Biosynthesis TG(8:0/18:0/15:0) (SMP0108501); De Novo Triacylglycerol Biosynthesis TG(8:0/18:0/17:0) (SMP0108453); De Novo Triacylglycerol Biosynthesis TG(8:0/18:0/18:0) (SMP0108520); De Novo Triacylglycerol Biosynthesis TG(8:0/18:0/a-13:0) (SMP0110168); De Novo Triacylglycerol Biosynthesis TG(8:0/18:0/a-15:0) (SMP0110169); De Novo Triacylglycerol Biosynthesis TG(8:0/18:0/a-17:0) (SMP0110170); De Novo Triacylglycerol Biosynthesis TG(8:0/18:0/a-21:0) (SMP0110171); De Novo Triacylglycerol Biosynthesis TG(8:0/18:0/a-25:0) (SMP0110172); De Novo Triacylglycerol Biosynthesis TG(8:0/18:0/i-12:0) (SMP0110173); De Novo Triacylglycerol Biosynthesis TG(8:0/18:0/i-13:0) (SMP0110174); De Novo Triacylglycerol Biosynthesis TG(8:0/18:0/i-14:0) (SMP0110175); De Novo Triacylglycerol Biosynthesis TG(8:0/18:0/i-15:0) (SMP0110176); De Novo Triacylglycerol Biosynthesis TG(8:0/18:0/i-16:0) (SMP0110177); De Novo Triacylglycerol Biosynthesis TG(8:0/18:0/i-17:0) (SMP0110178); De Novo Triacylglycerol Biosynthesis TG(8:0/18:0/i-18:0) (SMP0110179); De Novo Triacylglycerol Biosynthesis TG(8:0/18:0/i-19:0) (SMP0110180); De Novo Triacylglycerol Biosynthesis TG(8:0/18:0/i-20:0) (SMP0110181); De Novo Triacylglycerol Biosynthesis TG(8:0/18:0/i-21:0) (SMP0110182); De Novo Triacylglycerol Biosynthesis TG(8:0/18:0/i-22:0) (SMP0110183); De Novo Triacylglycerol Biosynthesis TG(8:0/18:0/i-24:0) (SMP0110184); De Novo Triacylglycerol Biosynthesis TG(8:0/19:0/10:0) (SMP0108482); De Novo Triacylglycerol Biosynthesis TG(8:0/19:0/12:0) (SMP0108444); De Novo Triacylglycerol Biosynthesis TG(8:0/19:0/14:0) (SMP0108497); De Novo Triacylglycerol Biosynthesis TG(8:0/19:0/15:0) (SMP0108487); De Novo Triacylglycerol Biosynthesis TG(8:0/19:0/17:0) (SMP0108484); De Novo Triacylglycerol Biosynthesis TG(8:0/19:0/18:0) (SMP0108531); De Novo Triacylglycerol Biosynthesis TG(8:0/19:0/19:0) (SMP0108538); De Novo Triacylglycerol Biosynthesis TG(8:0/19:0/a-13:0) (SMP0110185); De Novo Triacylglycerol Biosynthesis TG(8:0/19:0/a-15:0) (SMP0110186); De Novo Triacylglycerol Biosynthesis TG(8:0/19:0/a-17:0) (SMP0110187); De Novo Triacylglycerol Biosynthesis TG(8:0/19:0/i-12:0) (SMP0110188); De Novo Triacylglycerol Biosynthesis TG(8:0/19:0/i-13:0) (SMP0110189); De Novo Triacylglycerol Biosynthesis TG(8:0/19:0/i-14:0) (SMP0110190); De Novo Triacylglycerol Biosynthesis TG(8:0/19:0/i-15:0) (SMP0110191); De Novo Triacylglycerol Biosynthesis TG(8:0/19:0/i-16:0) (SMP0110192); De Novo Triacylglycerol Biosynthesis TG(8:0/19:0/i-17:0) (SMP0110193); De Novo Triacylglycerol Biosynthesis TG(8:0/19:0/i-18:0) (SMP0110194); De Novo Triacylglycerol Biosynthesis TG(8:0/19:0/i-19:0) (SMP0110195); De Novo Triacylglycerol Biosynthesis TG(8:0/19:0/i-20:0) (SMP0110196); De Novo Triacylglycerol Biosynthesis TG(8:0/8:0/12:0) (SMP0108508); De Novo Triacylglycerol Biosynthesis TG(8:0/8:0/13:0) (SMP0108539); De Novo Triacylglycerol Biosynthesis TG(8:0/8:0/14:0) (SMP0108515); De Novo Triacylglycerol Biosynthesis TG(8:0/8:0/15:0) (SMP0108454); De Novo Triacylglycerol Biosynthesis TG(8:0/8:0/16:0) (SMP0108490); De Novo Triacylglycerol Biosynthesis TG(8:0/8:0/17:0) (SMP0108527); De Novo Triacylglycerol Biosynthesis TG(8:0/8:0/18:0) (SMP0108537); De Novo Triacylglycerol Biosynthesis TG(8:0/8:0/19:0) (SMP0108536); De Novo Triacylglycerol Biosynthesis TG(8:0/8:0/8:0) (SMP0108242); De Novo Triacylglycerol Biosynthesis TG(8:0/8:0/a-13:0) (SMP0110197); De Novo Triacylglycerol Biosynthesis TG(8:0/8:0/a-15:0) (SMP0110198); De Novo Triacylglycerol Biosynthesis TG(8:0/8:0/a-17:0) (SMP0110199); De Novo Triacylglycerol Biosynthesis TG(8:0/8:0/a-21:0) (SMP0110200); De Novo Triacylglycerol Biosynthesis TG(8:0/8:0/a-25:0) (SMP0110201); De Novo Triacylglycerol Biosynthesis TG(8:0/8:0/i-12:0) (SMP0110202); De Novo Triacylglycerol Biosynthesis TG(8:0/8:0/i-13:0) (SMP0110203); De Novo Triacylglycerol Biosynthesis TG(8:0/8:0/i-14:0) (SMP0110204); De Novo Triacylglycerol Biosynthesis TG(8:0/8:0/i-15:0) (SMP0110205); De Novo Triacylglycerol Biosynthesis TG(8:0/8:0/i-16:0) (SMP0110206); De Novo Triacylglycerol Biosynthesis TG(8:0/8:0/i-17:0) (SMP0110207); De Novo Triacylglycerol Biosynthesis TG(8:0/8:0/i-18:0) (SMP0110208); De Novo Triacylglycerol Biosynthesis TG(8:0/8:0/i-19:0) (SMP0110209); De Novo Triacylglycerol Biosynthesis TG(8:0/8:0/i-20:0) (SMP0110210); De Novo Triacylglycerol Biosynthesis TG(8:0/8:0/i-21:0) (SMP0110211); De Novo Triacylglycerol Biosynthesis TG(8:0/8:0/i-22:0) (SMP0110212); De Novo Triacylglycerol Biosynthesis TG(8:0/8:0/i-24:0) (SMP0110213); De Novo Triacylglycerol Biosynthesis TG(8:0/a-13:0/a-13:0) (SMP0110214); De Novo Triacylglycerol Biosynthesis TG(8:0/a-13:0/a-15:0) (SMP0110215); De Novo Triacylglycerol Biosynthesis TG(8:0/a-13:0/a-17:0) (SMP0110216); De Novo Triacylglycerol Biosynthesis TG(8:0/a-13:0/a-21:0) (SMP0110217); De Novo Triacylglycerol Biosynthesis TG(8:0/a-13:0/a-25:0) (SMP0110218); De Novo Triacylglycerol Biosynthesis TG(8:0/a-13:0/i-12:0) (SMP0110219); De Novo Triacylglycerol Biosynthesis TG(8:0/a-13:0/i-13:0) (SMP0110220); De Novo Triacylglycerol Biosynthesis TG(8:0/a-13:0/i-14:0) (SMP0110221); De Novo Triacylglycerol Biosynthesis TG(8:0/a-13:0/i-15:0) (SMP0110222); De Novo Triacylglycerol Biosynthesis TG(8:0/a-13:0/i-16:0) (SMP0110223); De Novo Triacylglycerol Biosynthesis TG(8:0/a-13:0/i-17:0) (SMP0110224); De Novo Triacylglycerol Biosynthesis TG(8:0/a-13:0/i-18:0) (SMP0110225); De Novo Triacylglycerol Biosynthesis TG(8:0/a-13:0/i-19:0) (SMP0110226); De Novo Triacylglycerol Biosynthesis TG(8:0/a-13:0/i-20:0) (SMP0110227); De Novo Triacylglycerol Biosynthesis TG(8:0/a-13:0/i-21:0) (SMP0110228); De Novo Triacylglycerol Biosynthesis TG(8:0/a-13:0/i-22:0) (SMP0110229); De Novo Triacylglycerol Biosynthesis TG(8:0/a-13:0/i-24:0) (SMP0110230); De Novo Triacylglycerol Biosynthesis TG(8:0/a-15:0/a-15:0) (SMP0110231); De Novo Triacylglycerol Biosynthesis TG(8:0/a-15:0/a-17:0) (SMP0110232); De Novo Triacylglycerol Biosynthesis TG(8:0/a-15:0/a-21:0) (SMP0110233); De Novo Triacylglycerol Biosynthesis TG(8:0/a-15:0/a-25:0) (SMP0110234); De Novo Triacylglycerol Biosynthesis TG(8:0/a-15:0/i-12:0) (SMP0110235); De Novo Triacylglycerol Biosynthesis TG(8:0/a-15:0/i-13:0) (SMP0110236); De Novo Triacylglycerol Biosynthesis TG(8:0/a-15:0/i-14:0) (SMP0110237)

Protein: Dihydroxyacetone phosphate acyltransferase (gene GNPAT, UniProt A4IF87, BMDBP00212) (part 41 of 47)